Pathway figure: Amphiregulin induces an ‘inside‐out’ activation of integrin complexes that then lead to the local release of bioactive transforming growth factor (TGF)B
Paper: Immune‐ and non‐immune‐mediated roles of regulatory T‐cells during wound healing. Dietmar M. Zaiss, et al. Immunology. 2019 Jul;157(3):190-197. PMC6600083, F3
Candidate Homo sapiens genes, from OCR of the figure and alias matching: TGFB1, TGFB2, TGFB3, AREG, EGFR, TGFBR1, TGFBR2, TGFBR3, PLCG1, PLCG2

Caption: Amphiregulin induces an ‘inside‐out’ activation of integrin complexes that then lead to the local release of bioactive transforming growth factor (TGF)β. Amphiregulin induces a sustained PLCγ‐mediated signal via the epidermal growth factor receptor (EGFR). Such a sustained PLCγ‐mediated signalling induces an intracellular rearrangement of local actin fibres, and the physical separation of complexed, trans‐membrane integrin‐α and integrin‐β subunits, and thus to their extracellular activation. Such an ‘inside‐out’ activation of integrin‐α V‐containing complexes can induce the local release of bio‐active TGFβ from its latent form, and thus to the local activation of the TGFβ signalling pathway. AREG, Amphiregulin.
